Reaction catalysed:
- apo-[citrate lyase ACP] + 2'-(5''-triphospho-alpha-D-ribosyl)-3'-dephospho-CoA = holo-[citrate lyase ACP] + diphosphate
Rhea reactions: apo-[citrate lyase ACP] + 2'-(5''-triphospho-alpha-D-ribosyl)-3'-dephospho-CoA = holo-[citrate lyase ACP] + diphosphate (RHEA:16333)

Swiss-Prot proteins (36 in 36 organisms):
- Citrobacter koseri (strain ATCC BAA-895 / CDC 4225-83 / SGSC4696): citX (A8AJJ1)
- Escherichia coli (strain 55989 / EAEC): citX (B7L8J7)
- Escherichia coli (strain ATCC 8739 / DSM 1576 / NBRC 3972 / NCIMB 8545 / WDCM 00012 / Crooks): citX (B1IYJ2)
- Escherichia coli (strain K12 / MC4100 / BW2952): citX (C4ZWA3)
- Escherichia coli (strain K12): citX (P0A6G5)
- Escherichia coli (strain SE11): citX (B6I0S3)
- Escherichia coli (strain SMS-3-5 / SECEC): citX (B1LKK6)
- Escherichia coli (strain UTI89 / UPEC): citX (Q1REU8)
- Escherichia coli O127:H6 (strain E2348/69 / EPEC): citX (B7UKQ6)
- Escherichia coli O139:H28 (strain E24377A / ETEC): citX (A7ZJ00)
- Escherichia coli O157:H7: citX (P0A6G6)
- Escherichia coli O157:H7 (strain EC4115 / EHEC): citX (B5YPW2)
- Escherichia coli O17:K52:H18 (strain UMN026 / ExPEC): citX (B7N9M0)
- Escherichia coli O1:K1 / APEC: citX (A1A8P3)
- Escherichia coli O45:K1 (strain S88 / ExPEC): citX (B7MF27)
- Escherichia coli O6:H1 (strain CFT073 / ATCC 700928 / UPEC): citX (Q8FK03)
- Escherichia coli O6:K15:H31 (strain 536 / UPEC): citX (Q0TK58)
- Escherichia coli O7:K1 (strain IAI39 / ExPEC): citX (B7NLX4)
- Escherichia coli O8 (strain IAI1): citX (B7M4U6)
- Escherichia coli O81 (strain ED1a): citX (B7MRQ2)
- Escherichia coli O9:H4 (strain HS): citX (A7ZXP1)
- Haemophilus influenzae (strain ATCC 51907 / DSM 11121 / KW20 / Rd): citXG (P44458)
- Leuconostoc mesenteroides subsp. cremoris: citXG (O53080)
- Shigella boydii serotype 18 (strain CDC 3083-94 / BS512): citX (B2TTH7)
- Shigella flexneri serotype 5b (strain 8401): citX (Q0T702)
- Shigella sonnei (strain Ss046): citX (Q3Z4H9)
- Streptococcus pyogenes serotype M1: citX (P58160)
- Streptococcus pyogenes serotype M18 (strain MGAS8232): citX (Q8P0Z2)
- Streptococcus pyogenes serotype M3 (strain ATCC BAA-595 / MGAS315): citX (P0DA32)
- Streptococcus pyogenes serotype M3 (strain SSI-1): citX (P0DA33)
- Streptococcus pyogenes serotype M5 (strain Manfredo): citX (A2REE2)
- Streptococcus pyogenes serotype M6 (strain ATCC BAA-946 / MGAS10394): citX (Q5XC31)
- Vibrio cholerae serotype O1 (strain ATCC 39315 / El Tor Inaba N16961): citX (Q9KTT8)
- Vibrio cholerae serotype O1 (strain ATCC 39541 / Classical Ogawa 395 / O395): citX (A5F3C5)
- Vibrio cholerae serotype O1 (strain M66-2): citX (C3LT53)
- Weissella paramesenteroides (Leuconostoc paramesenteroides): citXG (Q9RLT3)

This is EC 2.7.7.61, citrate lyase holo-[acyl-carrier protein] synthase.
Other names: 2'-(5''-phosphoribosyl)-3'-dephospho-CoA transferase; holo-ACP synthase; holo-citrate lyase synthase
Class: Transferases (EC 2.-.-.-) > Transferring phosphorus-containing groups (EC 2.7.-.-) > Nucleotidyltransferases (EC 2.7.7.-)
Comments:
- The gamma-subunit of EC 4.1.3.6 serves as an acyl-carrier protein (ACP) and contains the cofactor 2'-(5-triphosphoribosyl)-3'-dephospho-CoA.
- Synthesis and attachment of the cofactor requires the concerted action of this enzyme and EC 2.4.2.52.
- In the enzyme from Escherichia coli, the cofactor is attached to serine-14 of the ACP via a phosphodiester bond.
